Pathway figure: CES2 sustains HNF4A expression to promote pancreatic adenocarcinoma progression through an epoxide hydrolase-dependent regulatory loop
Paper: CES2 sustains HNF4α expression to promote pancreatic adenocarcinoma progression through an epoxide hydrolase-dependent regulatory loop. Yihui Chen, et al. Mol Metab. 2022 Feb;56:101426. PMC8841288, F5
Possible Homo sapiens genes, matched automatically to the figure's text: DIO1, DIDO1, PPIG, CYP17A1, CYP19A1, CYP20A1, CYP21A2, CYP24A1, CYP39A1, TBXAS1, CYP46A1, CYP51A1, CYP1A1, CYP1A2, CYP1B1, CYP11A1, CYP11B1, CYP11B2, CYP2A13, CYP2A6, CYP2A7, CYP2B6, CYP2C18, CYP2C19, CYP2C8, CYP2C9, CYP2D6, CYP2D7, CYP2E1, CYP2F1, CYP2J2, CYP2R1, CYP2S1, CYP2U1, CYP2W1, CYP26A1, CYP26B1, CYP26C1, CYP27A1, CYP27B1, CYP27C1, CYP3A4, CYP3A43, CYP3A5, CYP3A7, CYP4A11, CYP4A22, CYP4B1, CYP4F11, CYP4F12, CYP4F2, CYP4F22, CYP4F3, CYP4F8, CYP4V2, CYP4X1, CYP4Z1, CYP7A1, CYP7B1, CYP8B1, PTGIS, EPHX2, PCSK7, CES2, CES1

Caption: Diagram of reciprocal regulation between CES2 and HNF4α. Proposed regulatory pathway wherein CES2 promotes the catabolism of choline-containing phospholipids to yield lipid species that sustain HNF4α protein expression and activation in a soluble epoxide hydrolase (sEH)-dependent manner; activated HNF4α in turn increases the transcription of CES2. Elevated CES2 enables tumor progression and maintains the progenitor phenotype.
